MNXR123438: RXN1F-13.c

Reaction: S-indole-L-cysteine = L-cysteine + indole-3-carbaldehyde
Mass and charge balanced.
Compounds:
- S-indole-L-cysteine (MNXM11882; metacycM:INDOLE-HYDROXYMETHYL-S-CYSTEINE-ADDUCT), C12H14N2O3S, charge 0, SMILES [NH3+][C@@H](CSC(O)C1=CNC2=C1C=CC=C2)C(=O)[O-]
- L-cysteine (MNXM738068; chebi:35235), C3H7NO2S, charge 0, SMILES [NH3+][C@@H](CS)C(=O)[O-]
- indole-3-carbaldehyde (MNXM7444; chebi:28238), C9H7NO, charge 0, SMILES O=CC1=CNC2=C1C=CC=C2

The same reaction in each source database:
- MetaCyc RXN1F-13: indole-3-carbaldehyde + L-cysteine = S-indole-L-cysteine
- ModelSEED rxn26500 (RXN1F-13.c): L-Cysteine + Indole-3-carbaldehyde = indole-S-cysteine-adduct
